Organism: Oceanobacillus iheyensis HTE831
Source: RegPrecise 3
Regulator type: RNA regulatory element
Size: 1 genes in 1 operons
Method: comparative genomics reconstruction; positions are relative to the first gene's start codon

Regulated operons:
- thrS. Element: ATTATTCGTGATGAT... at -279 (score 106.7). Genes: thrS (OB2154): Threonyl-tRNA synthetase (EC 6.1.1.3).

Regulon: T-box(Thr) regulon
Biological process: Amino acid metabolism
Effector: Thr-tRNA
Regulator family: RF00230
Regulog: T-box(Thr) - Bacillales
